microRNA: mmu-miR-103-3p
Species: Mus musculus
Database: miRTarBase
Content: experimentally tested microRNA to target interactions; genes are those of the organism named

Repressed targets with strong evidence (2):
- Hlf (HLF transcription factor, PAR bZIP family): Luciferase reporter assay, qRT-PCR (site GUGUACGCUAGAGCAUGCUGCC); PMID 37562973
- Nf1 (neurofibromin 1): Luciferase reporter assay (site CAUUGCCUAAGUUUAAUGCUGCU); PMID 23056445

Tested and not found to be a functional target (1):
- Gpd1 (glycerol-3-phosphate dehydrogenase 1 (soluble)): Reporter assay; PMID 15131085

Weak evidence from HITS-CLIP, PMID 19536157 (1):
- Irgq (immunity-related GTPase family, Q)

Weak evidence from HITS-CLIP, PMID 21258322 (4):
- Dhdh (dihydrodiol dehydrogenase)
- Klc1 (kinesin light chain 1)
- Lyrm9 (LYR motif containing 9)
- Oxsm (3-oxoacyl-ACP synthase, mitochondrial)

Weak evidence from HITS-CLIP, PMID 23142080 (1):
Spen

Weak evidence from HITS-CLIP, PMID 23597149 (2):
- Ddx19b (DEAD box helicase 19b)
- Angel1 (angel homolog 1)

Weak evidence from HITS-CLIP, PMID 25083871 (4):
Cox15 Mtf1 Tln2 Mbtps2
